BPL1, biotin--[acetyl-CoA-carboxylase] ligase BPL1 (Saccharomyces cerevisiae S288c)
============================================================

Lipid-related gene in the LIPID MAPS Proteome Database (LMP006938). Gene ID 851414. UniProt P48445.

Synonyms: ACC2
EC Number: 6.3.4.-
Catalytic Activity: ATP + biotin + apo-[3-methylcrotonoyl- CoA:carbon-dioxide ligase (ADP-forming)] = AMP + diphosphate + [3- methylcrotonoyl-CoA:carbon-dioxide ligase (ADP-forming)].
Catalytic Activity: ATP + biotin + apo-[acetyl-CoA:carbon-dioxide ligase (ADP-forming)] = AMP + diphosphate + [acetyl-CoA:carbon- dioxide ligase (ADP-forming)].
Catalytic Activity: ATP + biotin + apo-[methylmalonyl-CoA:pyruvate carboxytransferase] = AMP + diphosphate + [methylmalonyl- CoA:pyruvate carboxytransferase].
Catalytic Activity: ATP + biotin + apo-[propionyl-CoA:carbon- dioxide ligase (ADP-forming)] = AMP + diphosphate + [propionyl- CoA:carbon-dioxide ligase (ADP-forming)].
Function: Post-translational modification of specific protein by attachment of biotin. Acts on various carboxylases such as acetyl- CoA-carboxylase, pyruvate carboxylase, propionyl CoA carboxylase, and 3-methylcrotonyl CoA carboxylase.
Similarity: Belongs to the biotin--protein ligase family
Similarity: Belongs to the biotin--protein ligase family. {ECO:0000305}.
Similarity: Contains 1 BPL/LPL catalytic domain
Similarity: Contains 1 BPL/LPL catalytic domain. {ECO:0000255 PROSITE-ProRule:PRU01067}.
Subcellular Location: Cytoplasm .
Subcellular Location: Cytoplasm {ECO:0000269 PubMed:14562095}.
Subunit: Monomer
Subunit: Monomer. {ECO:0000250}.
KEGG pathways: Biotin metabolism; Metabolic pathways
BioCyc pathways: biotin-carboxyl carrier protein assembly
Reactome pathways: Biotin transport and metabolism; Defective AMN causes hereditary megaloblastic anemia 1; Defective BTD causes biotidinase deficiency; Defective CD320 causes methylmalonic aciduria; Defective CUBN causes hereditary megaloblastic anemia 1; Defective GIF causes intrinsic factor deficiency; Defective HLCS causes multiple carboxylase deficiency; Defective LMBRD1 causes methylmalonic aciduria and homocystinuria type cblF; Defective MMAA causes methylmalonic aciduria type cblA; Defective MMAB causes methylmalonic aciduria type cblB; Defective MMACHC causes methylmalonic aciduria and homocystinuria type cblC; Defective MMADHC causes methylmalonic aciduria and homocystinuria type cblD; Defective MTR causes methylmalonic aciduria and homocystinuria type cblG; Defective MTRR causes methylmalonic aciduria and homocystinuria type cblE; Defective MUT causes methylmalonic aciduria mut type; Defective TCN2 causes hereditary megaloblastic anemia; Defects in biotin (Btn) metabolism; Defects in cobalamin (B12) metabolism; Defects in vitamin and cofactor metabolism; Disease; Metabolism; Metabolism of vitamins and cofactors; Metabolism of water-soluble vitamins and cofactors
GO function: ATP binding (IEA); biotin-[acetyl-CoA-carboxylase] ligase activity (IMP); biotin-[methylcrotonoyl-CoA-carboxylase] ligase activity (IEA); biotin-[methylmalonyl-CoA-carboxytransferase] ligase activity (IEA); biotin-[propionyl-CoA-carboxylase (ATP-hydrolyzing)] ligase activity (IEA); biotin-[pyruvate-carboxylase] ligase activity (IDA)
GO process: protein biotinylation (IDA)
GO component: cytoplasm (IEA)
Domains: Biotin protein ligase, C-terminal; Biotin--acetyl-CoA-carboxylase ligase; Biotin-prot_ligase_N; Biotin/lipoate A/B protein ligase; Class I glutamine amidotransferase-like